6-O-mycolyl-trehalose-6-phosphate (cpd26586) in ModelSEED biochemistry

formula C90H171O16P, charge -2, mass 898.0; SMILES CCCCCCCCCCCCCCCCCCCCCCCCCCC(C(=O)OC[C@H]1O[C@H](O[C@H]2O[C@H](COP(=O)([O-])[O-])[C@@H](O)[C@H](O)[C@H]2O)[C@H](O)[C@@H](O)[C@@H]1O)[C@H](O)CCCCCCCCCCCCCCCC1CC1CCCCCCCCCCC1CC1CCCCCCCCCCCCCCCCCC; InChIKey GXOBNDAJNVBERI-BGZCIIMLSA-L

Synonyms: 6-O-alpha-mycolyl-trehalose 6-phosphate

MetaCyc CPD1G-768

Formed in:
- Trehalose 6-phosphate + 6-O-mycolyl-beta-D-mannopyranosyl-1-phosphoheptaprenol <=> D-mannopyranosyl-1-phosphoheptaprenol + 6-O-mycolyl-trehalose-6-phosphate (rxn26699)
Consumed in:
- H2O + 6-O-mycolyl-trehalose-6-phosphate => Phosphate + CPD1G-1344 (rxn26560, EC 3.1.3.12)